Complex: TF-FVIIa-FXa-TFPI complex
Species: Homo sapiens
Database: CORUM
Description: The authors describe that the FXa-dependent inhibition of TF-FVIIa activity by TFPI leads to formation of the quaternary complex TF-FVIIa-FXa-TFPI.
Functions: blood coagulation
Cell line: in vitro
Purification: classical fluorescence spectroscopy
Reference: PMID 12787023

Subunits (4):
- F10 (coagulation factor X): Coagulation factor X
- F3 (coagulation factor III, tissue factor): Tissue factor
- F7 (coagulation factor VII): Coagulation factor VII
- TFPI (tissue factor pathway inhibitor): Tissue factor pathway inhibitor
